# ACVR2A+ACVRL1
Organism: Homo sapiens

Ligands in cell-cell communication lists:
BMP10 (Bone morphogenetic protein 10): listed by CellChatDB (via LIANA), Cellinker (via LIANA), ICELLNET (via LIANA), LIANA consensus, OmniPath ligrecextra; stimulation; PMID 17878607, 27252362, 16049014, 30246252, 26893264, 25620979, 17068149
GDF2 (Growth/differentiation factor 2): listed by CellChatDB (via LIANA), Cellinker (via LIANA), ICELLNET (via LIANA), LIANA consensus, OmniPath ligrecextra; stimulation; PMID 27252362, 26893264, 22710174, 27481709, 26047946, 30761306, 17068149
ENG (Endoglin): listed by OmniPath ligrecextra; stimulation